Malonyl-CoA biosynthesis in Pseudomonas entomophila (strain DSM 28517 / CCUG 61470 / CECT 7985 / L48)

Class: Lipid metabolism

Sub-pathway: malonyl-CoA from acetyl-CoA
Step 1 of 1: Acetyl-coenzyme A carboxylase carboxyl transferase subunit alpha, gene accA (PSEEN4204), UniProt Q1I642, EC 2.1.3.15
  N(6)-carboxybiotinyl-L-lysyl-[protein] + acetyl-CoA = N(6)-biotinyl-L-lysyl-[protein] + malonyl-CoA [RHEA:54728]
  Location: Cytoplasm
  Function: Component of the acetyl coenzyme A carboxylase (ACC) complex. First, biotin carboxylase catalyzes the carboxylation of biotin on its carrier protein (BCCP) and then the CO(2) group is transferred by the carboxyltransferase to acetyl-CoA to form malonyl-CoA.
  Evidence for the pathway: by sequence model
Step 1 of 1: Acetyl-coenzyme A carboxylase carboxyl transferase subunit beta, gene accD (PSEEN1691), UniProt Q1ICS2, EC 2.1.3.15
  N(6)-carboxybiotinyl-L-lysyl-[protein] + acetyl-CoA = N(6)-biotinyl-L-lysyl-[protein] + malonyl-CoA [RHEA:54728]
  Cofactors: Zn(2+)
  Location: Cytoplasm
  Evidence for the pathway: by sequence model
